MNXR167482: reaction in the MetaNetX namespace

Reaction: L-cysteinyl-[PqsD protein] (MNXM1090508) + CO2 (MNXM13) + (2-aminobenzoyl)acetyl-CoA (MNXM162336) = S-anthraniloyl-L-cysteinyl-[PqsD protein] (MNXM1090509) + malonyl-CoA (MNXM1106093)
Not balanced or not checked.
Compounds:
- L-cysteinyl-[PqsD protein] (MNXM1090508; rheaG:12688)
- CO2 (MNXM13; chebi:16526), CO2, charge 0, SMILES O=C=O
- (2-aminobenzoyl)acetyl-CoA (MNXM162336; chebi:131447), C30H39N8O18P3S, charge -4, SMILES CC(C)(COP(=O)([O-])OP(=O)([O-])OC[C@H]1O[C@@H](N2C=NC3=C2N=CN=C3N)[C@H](O)[C@@H]1OP(=O)([O-])[O-])[C@@H](O)C(=O)NCCC(=O)NCCSC(=O)CC(=O)C1=C(N)C=CC=C1
- S-anthraniloyl-L-cysteinyl-[PqsD protein] (MNXM1090509; rheaG:12689)
- malonyl-CoA (MNXM1106093; chebi:57384), C24H33N7O19P3S, charge -5, SMILES CC(C)(COP(=O)([O-])OP(=O)([O-])OC[C@H]1O[C@@H](N2C=NC3=C2N=CN=C3N)[C@H](O)[C@@H]1OP(=O)([O-])[O-])[C@@H](O)C(=O)NCCC(=O)NCCSC(=O)CC(=O)[O-]

The same reaction in each source database:
- Rhea 38543: S-anthraniloyl-L-cysteinyl-[PqsD protein] + malonyl-CoA + H(+) = L-cysteinyl-[PqsD protein] + (2-aminobenzoyl)acetyl-CoA + CO2
